Model expressing the distinct molecular pathways of ER transcription factors regulatory actions
In Vitro Interactions between 17β-Estradiol and DNA Result in Formation of the Hormone-DNA Complexes. Zbynek Heger, et al. Int J Environ Res Public Health. 2014 Aug;11(8):7725-7739. PMC4143829, F1

Model expressing the distinct molecular pathways of ER transcription factors regulatory actions. (A) The classical direct, genomic ligand-dependent pathway includes detachment of transcription factors—Estrogen receptors (ER) from complex with heat shock proteins (HSP) and shift of E2-ER complex towards estrogen response element (ERE), localized in nucleus, where transcription is triggered after recruitment of coactivators (CoA) and corepressors (CoR) of transcription process []. (B) Non-direct genomic ligand-dependent mechanism—Tethering or cross-talk includes protein-protein interaction with other transcription factors (TF) after ligand activation, and thereby gene regulation is affected by indirect DNA binding []. (C) Estrogen receptors can be phosphorylated at specific serine sites by growth factors (GF) and other plasma membrane estrogen receptors, coupled to kinase signaling (ERK-extracellular regulated kinase, Akt—Protein kinase B, PI3K—Phosphoinositide 3-kinase). Phosphorylated (P) ER can trigger the transcription in a ligand-independent manner []. (D) The non-genomic effect includes the activation of receptor, associated with the membrane receptors including G-protein-coupled receptor (GPER). Signaling through GPER occurs via transactivation of the epidermal growth factor receptor (EGFR) activated by metalloproteinases (MMP). This phenomenon leads to downstream activation of various signaling molecules, triggering possible alterations in protein synthesis. Furthermore, cyclic adenosine monophosphate (cAMP) and intracellular calcium mobilization (Ca++) are stimulated by E2-mediated activation of GPER. This leads to rapid physiological responses without gene regulation. Moreover, GPER also regulates transcriptional activity by other signaling mechanisms as cAMP, ERK or PI3K [].

Automatic matches of the figure's words to Homo sapiens gene names (unchecked): EGFR, SRC, TF
